Regulator: ZMYND8
Type: protein
Organism: Homo sapiens
Identifier: Q9ULU4
Protein name: MYND-type zinc finger-containing chromatin reader ZMYND8

Targets:
- ZMYND8 up-regulates the activity of ZMYND8 by binding. PMID 27477906
- ZMYND8 increases the expression of ADORA1 by transcriptional regulation. PMID 21620140
- ZMYND8 increases the expression of NAV2 by transcriptional regulation. PMID 21620140
- ZMYND8 represses the expression of CD44 by transcriptional regulation. PMID 27477906
- ZMYND8 represses the expression of EGFR by transcriptional regulation. PMID 27477906
- ZMYND8 represses the expression of MMP1 by transcriptional regulation. PMID 27477906
- ZMYND8 represses the expression of MMP3 by transcriptional regulation. PMID 27477906
- ZMYND8 represses the expression of SNAI2 by transcriptional regulation. PMID 27477906
- ZMYND8 represses the expression of VEGFA by transcriptional regulation. PMID 27477906